EC 2.1.1.94: tabersonine 16-O-methyltransferase (BRENDA)
Reaction: S-adenosyl-L-methionine + 16-hydroxytabersonine = S-adenosyl-L-homocysteine + 16-methoxytabersonine
Class: Transferases > Transferring one-carbon groups > Methyltransferases
Synonyms: 11-demethyl-17-deacetylvindoline 11-methyltransferase, 11-O-demethyl-17-O-deacetylvindoline 11-O-methyltransferase, 11-O-demethyl-17-O-deacetylvindoline O-methyltransferase, 16-hydroxytabersonine 16-O-methyltransferase, 16-hydroxytabersonine-16-O-methyltransferase, 16OMT, methyltransferase, 11-demethyl-17-deacetylvindoline 11-, S-adenosyl-L-methionine:11-O-demethyl-17-O-deacetylvindoline 11-O-methyltransferase
KEGG pathways: Biosynthesis of secondary metabolites; Indole alkaloid biosynthesis
MetaCyc pathways: vindoline, vindorosine and vinblastine biosynthesis

Protein:
- Catharanthus roseus [Fahn 1985]
- 16OMT (B0EXJ8); Catharanthus roseus [Levac 2008, Guirimand 2010, Pandey 2016, Sun 2018]

Natural substrates and products:
- S-adenosyl-L-methionine + 11-O-demethyl-17-O-deacetylvindoline -> S-adenosyl-L-homocysteine + 17-O-deacetylvindoline (involved in biosynthesis of the alkaloid vindoline); Catharanthus roseus [Fahn 1985]
- S-adenosyl-L-methionine + 16-hydroxytabersonine => S-adenosyl-L-homocysteine + 16-methoxytabersonine; Catharanthus roseus [Pandey 2016, Sun 2018]

Substrates and products:
- S-adenosyl-L-methionine + 11-O-demethyl-17-O-deacetylvindoline -> S-adenosyl-L-homocysteine + 17-O-deacetylvindoline (11-O-demethylvindoline is not accepted as substrate); Catharanthus roseus [Fahn 1985]
- S-adenosyl-L-methionine + 16-hydroxytabersonine -> S-adenosyl-L-homocysteine + 16-methoxytabersonine; Catharanthus roseus [Guirimand 2010]
- S-adenosyl-L-methionine + 16-hydroxytabersonine -> S-adenosyl-L-homocysteine + 16-methoxytabersonine (16OMT is highly specific for its alkaloid substrate 16-hydroxytabersonine); Catharanthus roseus [Levac 2008]
- S-adenosyl-L-methionine + 16-hydroxytabersonine => S-adenosyl-L-homocysteine + 16-methoxytabersonine; Catharanthus roseus [Sun 2018]

Inhibitors (-):
- S-adenosyl-L-homocysteine (product inhibition); Catharanthus roseus [Levac 2008]

Ki:
- 0.006 mM for S-adenosyl-L-homocysteine (product inhibition); Catharanthus roseus [Levac 2008]

KM:
- 0.0026 mM for 16-hydroxytabersonine; Catharanthus roseus [Levac 2008]
- 0.0217 mM for S-adenosyl-L-methionine; Catharanthus roseus [Levac 2008]

Specific activity:
- 0.000417 µmol/min/mg (16-hydroxytabersonine as a substrate); Catharanthus roseus [Levac 2008]

Localisation:
- cytoplasm; Catharanthus roseus [Guirimand 2010]
- cytosol; Catharanthus roseus [Guirimand 2010]

Source tissue:
- cell suspension culture; Catharanthus roseus [Fahn 1985]
- cotyledon; Catharanthus roseus [Guirimand 2010]
- epidermis (specifically located in the epidermis of aerial organs); Catharanthus roseus [Guirimand 2010]
- hairy root; Catharanthus roseus [Sun 2018]
- leaf; Catharanthus roseus [Guirimand 2010]
- leaf (predominatly expressed in leaf epidermis); Catharanthus roseus [Levac 2008]

Subunits:
- homodimer; Catharanthus roseus [Guirimand 2010]

Molecular weight:
- 40000 Da (SDS-PAGE); Catharanthus roseus [Levac 2008]

pH optimum:
- 7.5 (assay at); Catharanthus roseus [Levac 2008]

pH range:
- 7-7.5; Catharanthus roseus [Levac 2008]

Temperature optimum:
- 30 °C (assay at); Catharanthus roseus [Fahn 1985, Levac 2008]

Cloning:
- 16-hydroxytabersonine-16-O-methyltransferase is isolated and cloned as a His-tagged fusion protein in Escherichia coli; Catharanthus roseus [Levac 2008]

Purification:
- using PD-10 column chromatography, Sephadex G150 column chromatography, adenosine-agarose affinity resin and Mono Q anion exchange column chromatography; Catharanthus roseus [Levac 2008]

Names used:
- 16-hydroxytabersonine 16-O-methyltransferase; Catharanthus roseus [Guirimand 2010]
- 16-hydroxytabersonine-16-O-methyltransferase; Catharanthus roseus [Levac 2008]
- 16-hydroxytabersonine-O-methyltransferase; Catharanthus roseus [Pandey 2016, Sun 2018]
- 16OMT; Catharanthus roseus [Levac 2008, Guirimand 2010, Pandey 2016, Sun 2018]

References:
[Fahn 1985] Fahn, W.; Laussermair, E.; Deus-Neumann, B.; Stöckigt, J. Late enzymes of vindoline biosynthesis. S-adenosyl-L-methionine:11-O-demethyl-17-O-deacetylvindoline 11-O-methyltransferase and unspecific acetylesterase (1985), Plant Cell Rep., 4, 337-340.
[Levac 2008] Levac, D.; Murata, J.; Kim, W.S.; De Luca, V. Application of carborundum abrasion for investigating the leaf epidermis: molecular cloning of Catharanthus roseus 16-hydroxytabersonine-16-O-methyltransferase (2008), Plant J., 53, 225-236.
[Guirimand 2010] Guirimand, G.; Guihur, A.; Poutrain, P.; Hericourt, F.; Mahroug, S.; St-Pierre, B.; Burlat, V.; Courdavault, V. Spatial organization of the vindoline biosynthetic pathway in Catharanthus roseus (2010), J. Plant Physiol., 168, 549-557.
[Pandey 2016] Pandey, S.S.; Singh, S.; Babu, C.S.; Shanker, K.; Srivastava, N.K.; Shukla, A.K.; Kalra, A. Fungal endophytes of Catharanthus roseus enhance vindoline content by modulating structural and regulatory genes related to terpenoid indole alkaloid biosynthesis (2016), Sci. Rep., 6, 26583 .
[Sun 2018] Sun, J.; Zhao, L.; Shao, Z.; Shanks, J.; Peebles, C.A.M. Expression of tabersonine 16-hydroxylase and 16-hydroxytabersonine-O-methyltransferase in Catharanthus roseus hairy roots (2018), Biotechnol. Bioeng., 115, 673-683 .